RHEA:12456: D-ribitol-5-phosphate cytidylyltransferase

Enzyme classification: EC 2.7.7.40, D-ribitol-5-phosphate cytidylyltransferase
Equation: D-ribitol 5-phosphate + CTP + H(+) = CDP-L-ribitol + diphosphate
Left side:
- D-ribitol 5-phosphate [D-ribitol 5-phosphate(2−)]: CHEBI:57695; formula C5H11O8P, charge -2; SMILES O=P([O-])([O-])OC[C@@H](O)[C@@H](O)[C@@H](O)CO
- CTP [CTP(4−)]: CHEBI:37563; formula C9H12N3O14P3, charge -4; SMILES Nc1ccn([C@@H]2O[C@H](COP(=O)([O-])OP(=O)([O-])OP(=O)([O-])[O-])[C@@H](O)[C@H]2O)c(=O)n1
- H(+) [hydron]: CHEBI:15378; formula H, charge 1; SMILES [H+]
Right side:
- CDP-L-ribitol [CDP-ribitol(2−)]: CHEBI:57608; formula C14H23N3O15P2, charge -2; SMILES Nc1ccn([C@@H]2O[C@H](COP(=O)([O-])OP(=O)([O-])OC[C@@H](O)[C@@H](O)[C@@H](O)CO)[C@@H](O)[C@H]2O)c(=O)n1
- diphosphate [diphosphate(3−)]: CHEBI:33019; formula HO7P2, charge -3; SMILES O=P([O-])([O-])OP(=O)([O-])O
Reaction SMILES (left to right): O=P([O-])([O-])OC[C@@H](O)[C@@H](O)[C@@H](O)CO.NC1=NC(=O)N([C@@H]2O[C@H](COP(=O)([O-])OP(=O)([O-])OP(=O)([O-])[O-])[C@@H](O)[C@H]2O)C=C1.[H+]>>NC1=NC(=O)N([C@@H]2O[C@H](COP(=O)([O-])OP(=O)([O-])OC[C@@H](O)[C@@H](O)[C@@H](O)CO)[C@@H](O)[C@H]2O)C=C1.O=P([O-])([O-])OP(=O)([O-])O
Status: approved, chemically balanced.
Gene Ontology function: GO:0047349 D-ribitol-5-phosphate cytidylyltransferase activity
Cross-references: Reactome R-HSA-9940844.1; MetaCyc 2.7.7.40-RXN; KEGG R02921

Enzymes curated in Swiss-Prot (49 proteins, 40 organisms):
- Haemophilus influenzae: acs1, Bifunctional ribulose 5-phosphate reductase/CDP-ribitol pyrophosphorylase Acs1 (Q48154; experimental; PMID:10094675); bcs1, Bifunctional ribulose 5-phosphate reductase/CDP-ribitol pyrophosphorylase Bcs1 (Q48230; experimental; PMID:11305920, PMID:15362865)
- Homo sapiens (Human): CRPPA, D-ribitol-5-phosphate cytidylyltransferase (A4D126; experimental; PMID:26687144, PMID:26923585, PMID:27130732)
- Staphylococcus aureus (strain NCTC 8325 / PS 47): tarI, Ribitol-5-phosphate cytidylyltransferase 1 (Q2G1C0; experimental; PMID:15362865); tarI', Ribitol-5-phosphate cytidylyltransferase 2 (Q2G2C4; experimental; PMID:18556787)
- Streptococcus pneumoniae (strain ATCC BAA-255 / R6): tarI, Ribitol-5-phosphate cytidylyltransferase (Q8DPI2; experimental; PMID:19074383)
- Bacillus spizizenii (strain ATCC 23059 / NRRL B-14472 / W23) (Bacillus subtilis subsp. spizizenii): tarI, Ribitol-5-phosphate cytidylyltransferase (Q8RKI9; by similarity)
- Bos taurus (Bovine): CRPPA, D-ribitol-5-phosphate cytidylyltransferase (E1BCH6; by similarity)
- Danio rerio (Zebrafish) (Brachydanio rerio): crppa, D-ribitol-5-phosphate cytidylyltransferase (A0JPF9; by similarity)
- Lacticaseibacillus paracasei (strain ATCC 334 / BCRC 17002 / CCUG 31169 / CIP 107868 / KCTC 3260 / NRRL B-441) (Lactobacillus paracasei): tarI, Ribitol-5-phosphate cytidylyltransferase (Q03A83; by sequence model)
- Lactiplantibacillus plantarum (strain ATCC BAA-793 / NCIMB 8826 / WCFS1) (Lactobacillus plantarum): tarI, Ribitol-5-phosphate cytidylyltransferase (Q88W46; by sequence model)
- Listeria innocua serovar 6a (strain ATCC BAA-680 / CLIP 11262): tarI, Ribitol-5-phosphate cytidylyltransferase (Q92CV0; by sequence model)
- Listeria monocytogenes serotype 4b (strain F2365): tarI, Ribitol-5-phosphate cytidylyltransferase (Q720Y7; by sequence model)
- Listeria monocytogenes serovar 1/2a (strain ATCC BAA-679 / EGD-e): tarI, Ribitol-5-phosphate cytidylyltransferase (Q8Y832; by sequence model)
- Mus musculus (Mouse): Crppa, D-ribitol-5-phosphate cytidylyltransferase (Q5RJG7; by similarity)
- Rattus norvegicus (Rat): Crppa, D-ribitol-5-phosphate cytidylyltransferase (Q5S6T3; by similarity)
- Staphylococcus aureus (strain COL): tarI1, Ribitol-5-phosphate cytidylyltransferase 1 (Q5HJC1; by sequence model); tarI2, Ribitol-5-phosphate cytidylyltransferase 2 (Q5HJC5; by sequence model)
- Staphylococcus aureus (strain MRSA252): tarI1, Ribitol-5-phosphate cytidylyltransferase 1 (Q6GK57; by sequence model); tarI2, Ribitol-5-phosphate cytidylyltransferase 2 (Q6GK63; by sequence model)
- Staphylococcus aureus (strain MSSA476): tarI1, Ribitol-5-phosphate cytidylyltransferase 1 (Q6GCL7; by sequence model); tarI2, Ribitol-5-phosphate cytidylyltransferase 2 (Q6GCM3; by sequence model)
- Staphylococcus aureus (strain MW2): tarI1, Ribitol-5-phosphate cytidylyltransferase 1 (Q7A1W0; by sequence model); tarI2, Ribitol-5-phosphate cytidylyltransferase 2 (Q8NYI0; by sequence model)
- Staphylococcus aureus (strain Mu50 / ATCC 700699): tarI2, Ribitol-5-phosphate cytidylyltransferase 2 (P65176; by sequence model); tarI1, Ribitol-5-phosphate cytidylyltransferase 1 (Q99WW8; by sequence model)
- Staphylococcus aureus (strain N315): tarI2, Ribitol-5-phosphate cytidylyltransferase 2 (P65177; by sequence model); tarI1, Ribitol-5-phosphate cytidylyltransferase 1 (Q7A7V0; by sequence model)
- Staphylococcus aureus (strain USA300): tarI1, Ribitol-5-phosphate cytidylyltransferase 1 (Q2FK15; by sequence model)
- Staphylococcus aureus (strain bovine RF122 / ET3-1): tarI1, Ribitol-5-phosphate cytidylyltransferase 1 (Q2YV73; by sequence model); tarI2, Ribitol-5-phosphate cytidylyltransferase 2 (Q2YV76; by sequence model)
- Staphylococcus epidermidis (strain ATCC 12228 / FDA PCI 1200): tarI, Ribitol-5-phosphate cytidylyltransferase (Q8CQ77; by sequence model)
- Staphylococcus epidermidis (strain ATCC 35984 / DSM 28319 / BCRC 17069 / CCUG 31568 / BM 3577 / RP62A): tarI, Ribitol-5-phosphate cytidylyltransferase (Q5HRJ7; by sequence model)
- Staphylococcus saprophyticus subsp. saprophyticus (strain ATCC 15305 / DSM 20229 / NCIMB 8711 / NCTC 7292 / S-41): tarI, Ribitol-5-phosphate cytidylyltransferase (Q4A0A8; by sequence model)
- Streptococcus agalactiae serotype III (strain NEM316): tarI, Ribitol-5-phosphate cytidylyltransferase (Q8E4B4; by sequence model)
- Streptococcus agalactiae serotype Ia (strain ATCC 27591 / A909 / CDC SS700): tarI, Ribitol-5-phosphate cytidylyltransferase (Q3K093; by sequence model)
- Streptococcus agalactiae serotype V (strain ATCC BAA-611 / 2603 V/R): tarI, Ribitol-5-phosphate cytidylyltransferase (Q8DYQ7; by sequence model)
- Streptococcus pneumoniae (strain 70585): tarI, Ribitol-5-phosphate cytidylyltransferase (C1C7P9; by sequence model)
- Streptococcus pneumoniae (strain ATCC 700669 / Spain 23F-1): tarI, Ribitol-5-phosphate cytidylyltransferase (B8ZJT5; by sequence model)
- Streptococcus pneumoniae (strain CGSP14): tarI, Ribitol-5-phosphate cytidylyltransferase (B2IQ63; by sequence model)
- Streptococcus pneumoniae (strain Hungary19A-6): tarI, Ribitol-5-phosphate cytidylyltransferase (B1IC62; by sequence model)
- Streptococcus pneumoniae (strain JJA): tarI, Ribitol-5-phosphate cytidylyltransferase (C1CEM5; by sequence model)
- Streptococcus pneumoniae (strain P1031): tarI, Ribitol-5-phosphate cytidylyltransferase (C1CL05; by sequence model)
- Streptococcus pneumoniae (strain Taiwan19F-14): tarI, Ribitol-5-phosphate cytidylyltransferase (C1CR35; by sequence model)
- Streptococcus pneumoniae serotype 19F (strain G54): tarI, Ribitol-5-phosphate cytidylyltransferase (B5E508; by sequence model)
- Streptococcus pneumoniae serotype 2 (strain D39 / NCTC 7466): tarI, Ribitol-5-phosphate cytidylyltransferase (Q04K52; by sequence model)
- Streptococcus pneumoniae serotype 4 (strain ATCC BAA-334 / TIGR4): tarI, Ribitol-5-phosphate cytidylyltransferase (Q97QE5; by sequence model)
- Vibrio parahaemolyticus serotype O3:K6 (strain RIMD 2210633): VP1320, Ribitol-5-phosphate cytidylyltransferase (Q87Q30; by sequence model)
- Xenopus tropicalis (Western clawed frog) (Silurana tropicalis): crppa, D-ribitol-5-phosphate cytidylyltransferase (Q28CZ7; by similarity)

Literature: PMID:13911452
